miR-222 in exercise-induced cardiac growth
Mus musculus pathway, WikiPathways WP2928
Classified as: regulatory pathway; cardiac muscle cell; microRNA pathway

miR-222 is necessary for exercise-induced cardiac growth and protects against pathological cardiac remodeling.

Steps of the pathway (the order is not curated; it follows the arrows of the diagram):
1. Exercise leads to Mir222
2. Mir222 inhibits Hmbox1
3. Mir222 inhibits Cdkn1b
4. Mir222 inhibits (Hipk2, Hipk1)
5. Hmbox1 inhibits Growth, Proliferation and Cardiac Repair (dashed line)
6. Cdkn1b inhibits Growth, Proliferation and Cardiac Repair (dashed line)
7. (Hipk2, Hipk1) inhibits Growth, Proliferation and Cardiac Repair (dashed line)

Gene products (5): Cdkn1b, Hmbox1, Hipk2, Mir222, Hipk1

References:
- Liu X et al. (2015) miR-222 Is Necessary for Exercise-Induced Cardiac Growth and Protects against Pathological Cardiac Remodeling. Cell Metab. PMID 25863248